MNXR204361: reaction in the MetaNetX namespace

Reaction: (S)-carnitine (MNXM1105736) + 3-hydroxyoctadecenoylcoa (MNXM1560272) = 3-Hydroxy-Octadecenoyl Carnitine (MNXM1363403) + CoA (MNXM727276)
Mass and charge balanced.
Compounds:
- (S)-carnitine (MNXM1105736; chebi:11060), C7H15NO3, charge 0, SMILES C[N+](C)(C)C[C@@H](O)CC(=O)[O-]
- 3-hydroxyoctadecenoylcoa (MNXM1560272; vmhM:3octdece1coa), C39H64N7O18P3S, charge -4, SMILES CCCCCCCC/C=C/CCCCCC(O)CC(=O)SCCN=C([O-])CCN=C([O-])[C@@H](O)C(C)(C)COP(=O)(O)OP(=O)(O)OC[C@@H]1O[C@H](N2C=NC3=C(N)N=CN=C32)[C@@H](O)[C@H]1OP(=O)([O-])[O-]
- 3-Hydroxy-Octadecenoyl Carnitine (MNXM1363403; biggM:3octdece1crn), C25H47NO5, charge 0, SMILES CCCCCC/C=C\CCCCCCCC(O)CC(=O)O[C@@H](CCC(=O)[O-])[N+](C)(C)C
- CoA (MNXM727276; chebi:57287), C21H32N7O16P3S, charge -4, SMILES CC(C)(COP(=O)([O-])OP(=O)([O-])OC[C@H]1O[C@@H](N2C=NC3=C2N=CN=C3N)[C@H](O)[C@@H]1OP(=O)([O-])[O-])[C@@H](O)C(=O)NCCC(=O)NCCS

The same reaction in each source database:
- VMH C181OHc: L-Carnitine + 3-hydroxyoctadecenoylcoa => Coenzyme A + 3-hydroxy-octadecenoyl carnitine
